cysteine desulfurase (EC 2.8.1.7): catalytic mechanism

The NifS-like protein belongs to the alpha family of pyridoxal-5' phosphate dependent enzymes also known as the aminotransferase class V. They act to remove the sulphur from L-Cysteine in a stereo conserved mechanism, forming L-Alanine and an enzyme-sulphanyl-cysteine component which loses the additional sulphur to acceptor proteins (the mechanism for this last step is not covered in this entry). The sulphur can be used to make compounds such as Iron-Sulphur clusters, biotin and tRNA thio-nucleotides. The Escheria Coli protein is also able to catalyse selenocysteine deselenation in which L-selenocysteine is converted to selenium in the form of hydrogen selenium and L-alanine. Selenocysteine lyase has the ability to discriminate between selenium and sulfur, whereas many sulphur enzymes cannot. There are few examples of selenium-containing substrates.
Reference protein: Cysteine desulfurase, sufS (P77444) of Escherichia coli (strain K12)
Reaction: L-cysteine zwitterion (CHEBI:35235) + L-cysteine residue (CHEBI:29950) => L-alanine zwitterion (CHEBI:57972) + 3-disulfanyl-L-alanine residue (CHEBI:61963)

Catalytic residues:
- Gln203 (Gln203 in PDB 1i29 chain A, CATH 3.40.640.10): electrostatic stabiliser, polar interaction
- Lys226 (Lys226 in PDB 1i29 chain A, CATH 3.40.640.10): covalently attached, electron pair acceptor, electron pair donor, nucleofuge, nucleophile, proton acceptor, proton donor
- His123 (His123 in PDB 1i29 chain A, CATH 3.40.640.10): increase basicity, proton acceptor, proton donor
- Asp200 (Asp200 in PDB 1i29 chain A, CATH 3.40.640.10): electrostatic stabiliser, polar interaction
- Cys364 (Cys364 in PDB 1i29 chain A, CATH 3.90.1150.10): covalently attached, nucleophile, proton donor

Mechanism proposal 1 (rating 3 of 3): Cysteine desulfurases are thought to share a common mechanism. The first step is the transimination through the substrate cysteine displacing Lys226 from Lys-PLP to form Cys-PLP via a tetrahedral geminal diamine intermediate. The Schiff base linkage and pyridine ring has a conjugated pi electron withdrawing effect, facilitating deprotonation of C-alpha. Deprotonation is most likely by a nearby histidine, His123. Kinetic, mutagenesis and inhibition studies have ruled out Lys226 or the cys substrate itself behaving as a general base. Cys364 acts as a general acid to protonate C4. The first committed step in the reaction is the now thiolate on Cys364 to attack as a nucleophile, forming the enzyme persulfide-covalent intermediate and ala-PLP intermediate. Subsequent proton transfers between His123 and C-alpha and C4 via ketimine and quinonoid intermediates occurs. Finally, the reverse transimination reaction takes place via aldimine and a tetrahedral geminal diamine intermediate restore the cofactor for catalysis. The reduced Cys364 is used in numerous sulphur containing reactions such as in biosynthesis of Fe-S clusters, biotin and thio-tRNA-nucleosides. Out of the two proposed mechanisms, this is favoured due to clear evidence ruling out Lys226 and the cysteine substrate acting as general bases. That being said, more work is needed to be done to identify exactly the catalytic residues involved (His123 has been used here to act as both the general acid and base, may in fact be more residues with these roles). One of the substrate cysteines is apart of the enzyme, labelled Cys364 in both mechanism proposals.
Step 1. Nucleophilic attack on C4A by cysteine amino to form a tetrahedral geminal diamine intermediate.
Step 2. Proton transfer coupled with tetrahedral intermediate collapse to form another Schiff base.
Step 3. PLP acts as an electron sink, facilitating deprotonation of C-alpha to form a Cys quinonoid intermediate. It is proposed His123 acts as the general base.
Step 4. Cys354 acts as a general acid to protonate C4 to form a ketimine intermediate.
Step 5. Cys364 is activated to act as a nucleophile and attack the thiol group on the substrate cysteine.
Step 6. Ala-enamine intermediate is protonated at C-beta by His123 to form Ala-ketamine.
Step 7. His123 deprotonates C4 on Ala-ketimine to form Ala-quinonoid intermediate.
Step 8. Quinonoid intermediate deprotonates His123 to form an Ala-aldimine intermediate.
Step 9. Lys226 acts as a nucleophile and attacks C4 to again form a geminal diamine intermediate.
Step 10. Like before, tetrahedral intermediate collapse is coupled to proton transfer releasing L-alanine product.
Chemical components: bimolecular nucleophilic addition, intermediate terminated, native state of cofactor regenerated, overall product formed, bimolecular nucleophilic substitution, enzyme-substrate complex cleavage, unimolecular elimination by the conjugate base, charge delocalisation, intermediate collapse, native state of enzyme is not regenerated, cofactor used, overall reactant used, schiff base formed, intermediate formation, proton transfer
References: (PMID:25447671); (PMID:19883076); (PMID:10715213)

Mechanism proposal 2 (rating 1 of 3): Lys226 forms an imine linkage with PLP in the free enzyme. The catalytic residue His123 deprotonates the substrate amino group. The substrate cysteine then acts as a nucleophile to displace the Lys226 via a tetrahedral geminal diamine intermediate and forms a Schiff base with PLP. Schiff base and pyridine ring has a conjugated pi electron withdrawing effect, facilitating deprotonation of C-alpha on the substrate by Lys226. His123 activates Cys364 for nucleophilic attack in a substitution reaction on the cysteine-PLP intermediate, so that the intermediate thiol group is now bound to Cys364. To ready the enzyme for another round of catalysis, the PLP intermediate is protonated by His99 to form a ketimine intermediate, where PLP acts to push electrons for C-alpha to deprotonate Lys226. Lys226 subsequently acts as a nucleophile to attack the C4 on the PLP-intermediate to release L-alanine, regenerating the internal aldimine.
Step 1. His123 deprotonates the amino group on the substrate cysteine.
Step 2. Nucleophilic attack on C4 by cysteine amino group coupled to proton transfer between species.
Step 3. Proton transfer coupled with tetrahedral intermediate collapse.
Step 4. PLP acts as an electron sink, facilitating deprotonation by Lys226.
Step 5. Protonation of the ketimine nitrogen by His123.
Step 6. Cys364 acts as a nucleophile to attack the thiol group on substrate cysteine.
Step 7. Protonation of ketimine at C-beta by His123.
Step 8. His123 increases C4 of the intermediate's basicity to deprotonate Lys226.
Step 9. Lys226 performs a nuclephilic attack to form another tetrahedral intermediate.
Step 10. Intermediate collapse and concomitant proton transfer.
Chemical components: bimolecular nucleophilic addition, enzyme-substrate complex formation, native state of cofactor regenerated, overall product formed, bimolecular nucleophilic substitution, enzyme-substrate complex cleavage, unimolecular elimination by the conjugate base, charge delocalisation, intermediate collapse, native state of enzyme is not regenerated, cofactor used, overall reactant used, schiff base formed, intermediate formation, proton transfer
References: (PMID:11983074); (PMID:10715213); (PMID:25447671)
